Pathway figure: Chlorin e6-Mediated Photodynamic Therapy Suppresses P. acnes-Induced Inflammatory Response via NFKB and MAPKs Signaling Pathway
Paper: Chlorin e6-Mediated Photodynamic Therapy Suppresses P. acnes-Induced Inflammatory Response via NFκB and MAPKs Signaling Pathway. Yoon-Young Wang, et al. PLoS One. 2017;12(1):e0170599. PMC5261614, F7
Candidate Homo sapiens genes, from OCR of the figure and alias matching: NFKB2, NFKB1, RELA, REL, TNFSF14, RELB, CXCL8

Caption: . Schematic diagram of the suppressive effect of chlorin e6-based photodynamic therapy on the inflammatory response via NFκB and MAPKs in P. acnes-infected HaCaT cells.
